# (GalNAc)2 (GlcA)1 (LIdoA)1 (S)3
KEGG glycan G13041

[Properties]
  Mass: 1016.8
  Composition: (GalNAc)2 (GlcA)1 (LIdoA)1 (S)3

[Pathways]
  Glycosaminoglycan degradation (map00531)
  Metabolic pathways (map01100)

[Modules]
  Dermatan sulfate degradation (M00076)

[Cross-references]
  GlyTouCan: G15398PM
  JCGGDB: JCGG-STR016157
